Pathway: tricarboxylic acid cycle
Organism: Idiomarina loihiensis (strain ATCC BAA-735 / DSM 15497 / L2-TR)

Class: Carbohydrate metabolism

Sub-pathway: succinate from succinyl-CoA (ligase route)
Step 1 of 1: Succinate--CoA ligase [ADP-forming] subunit beta, gene sucC (IL1501), UniProt Q5QU21, EC 6.2.1.5
  succinyl-CoA + ADP + phosphate => succinate + ATP + CoA [RHEA:17661]
  succinyl-CoA + GDP + phosphate => GTP + succinate + CoA [RHEA:22120]
  Cofactors: Mg(2+)
  Function: Succinyl-CoA synthetase functions in the citric acid cycle (TCA), coupling the hydrolysis of succinyl-CoA to the synthesis of either ATP or GTP and thus represents the only step of substrate-level phosphorylation in the TCA. The beta subunit provides nucleotide specificity of the enzyme and binds the substrate succinate, while the binding sites for coenzyme A and phosphate are found in the alpha subunit.
  Evidence for the pathway: by sequence model
